Pathway: tricarboxylic acid cycle
Organism: Aspergillus nidulans (strain FGSC A4 / ATCC 38163 / CBS 112.46 / NRRL 194 / M139) (Emericella nidulans)

Class: Carbohydrate metabolism

Sub-pathway: isocitrate from oxaloacetate
Step 1 of 2: Citrate synthase, mitochondrial, gene citA, UniProt O00098, EC 2.3.3.16
  oxaloacetate + acetyl-CoA + H2O = citrate + CoA + H(+) [RHEA:16845]
  Location: Mitochondrion matrix
Step 2 of 2: Aconitate hydratase, mitochondrial, gene acoA, UniProt C8VG90, EC 4.2.1.3, 4.2.1.-
  citrate = D-threo-isocitrate [RHEA:10336] PMID:23106124
  (2R)-homocitrate = cis-homoaconitate + H2O [RHEA:26101] PMID:23106124
  Cofactors: [4Fe-4S] cluster
  Location: Mitochondrion
